hmgcrb (ZFIN:ZDB-GENE-051108-1)
Organism: Danio rerio
Type: Gene Ontology causal activity model

Annotated activities:
- hmgcrb acts causally upstream of or within heart morphogenesis [mutant phenotype: PMID 17276918]
- hmgcrb acts causally upstream of or within blood vessel maturation [mutant phenotype: PMID 23206891]
- hmgcrb acts causally upstream of or within neural crest cell development [mutant phenotype: PMID 27488927]
- hmgcrb acts causally upstream of or within neural crest cell migration [mutant phenotype: PMID 27488927]
- hmgcrb acts causally upstream of or within embryonic viscerocranium morphogenesis [mutant phenotype: PMID 27488927]